Organism: Pseudomonas aeruginosa PAO1
Source: PAMDB

Proteins:
NADH dehydrogenase (ndh, PA4538); electron transfer flavoprotein beta-subunit (etfB, PA2952); NADH-quinone oxidoreductase subunit L (nuoL, PA2647); probable NADH-ubiquinone/plastoquinone oxidoreductase (PA1883); Cytochrome o ubiquinol oxidase protein cyoD (cyoD, PA1320); Cytochrome o ubiquinol oxidase subunit 3 (cyoC, PA1319); Ubiquinol oxidase subunit 1 (cyoB, PA1318); Ubiquinol oxidase subunit 2 (cyoA, PA1317)

Metabolites:
oxygen; H2O; NAD+; NADH; H+

Pathway: NADH to cytochrome bo oxidase electron transfer (PWY0-1335)